Organism: Homo sapiens
Source: DIANA-TarBase

Experimentally supported targets (14):
- AKIRIN2 (akirin 2)
- CCDC50 (coiled-coil domain containing 50)
- CTNNB1 (catenin beta 1)
- DDX18 (DEAD-box helicase 18)
- ESPL1 (extra spindle pole bodies like 1, separase)
- ETHE1 (ETHE1 persulfide dioxygenase)
- HMG20A (high mobility group 20A)
- PPM1A (protein phosphatase, Mg2+/Mn2+ dependent 1A)
- PTBP3 (polypyrimidine tract binding protein 3)
- SLA (Src like adaptor)
- THAP11 (THAP domain containing 11)
- TNPO1 (transportin 1)
- WBP2 (WW domain binding protein 2)
- WDHD1 (WD repeat and HMG-box DNA binding protein 1)

microRNA: hsa-miR-1260a
